Reactions and enzymes of one metabolic pathway
- cyanuric acid amidohydrolase (EC 3.5.2.15): cyanuric acid + H2O = 1-carboxybiuret
   note: natural substrates
   ids: MetaCyc RXN-20062; BRENDA BR26105
- 1-carboxybiuret hydrolase (EC 3.5.1.131): 1-carboxybiuret + H2O = urea-1,3-dicarboxylate + NH3
   note: natural substrates
   ids: MetaCyc RXN-20063; BRENDA BR52500
- no enzyme assigned: Urea-1,3-dicarboxylate <=> Urea-1-carboxylate + CO2
   note: natural substrates
   ids: MetaCyc RXN-20064
- no enzyme assigned: urea-1-carboxylate + H2O = carbamate + H+
   note: natural substrates
   ids: MetaCyc RXN-20065
- cyanase (EC 4.2.1.104) [Escherichia coli K-12 cynS; Arabidopsis thaliana CYN]; ureidoacrylate amidohydrolase (EC 3.5.1.110) [Escherichia coli K-12 rutB];  (EC SPONTANEOUS): carbamate + H+ = NH3 + CO2
   note: spontaneous   the second step of two-step reaction (see R12625, R09980+R07316 / R12623, R12624+R07316 / R10079, R03546+R07316); natural substrates
   ids: KEGG R07316; MetaCyc RXN0-5222; BRENDA BR48802
Gene names in square brackets are Swiss-Prot proteins with that EC number.

Pathway: cyanuric acid degradation I (MetaCyc pathway; reactions matched in BKMS-react)